microRNA: hsa-miR-100-5p
Species: Homo sapiens
Database: miRTarBase
Content: experimentally tested microRNA to target interactions; genes are those of the organism named

Repressed targets with strong evidence (30):
- ACKR3 (atypical chemokine receptor 3): Luciferase reporter assay, qRT-PCR, Western blot; PMID 27035873
- AKT1 (AKT serine/threonine kinase 1): Luciferase reporter assay, Microarray, qRT-PCR, Western blot; PMID 23724047
- ATM (ATM serine/threonine kinase): Luciferase reporter assay, qRT-PCR, Western blot; PMID 20869334
- BMPR2 (bone morphogenetic protein receptor type 2): Luciferase reporter assay, qRT-PCR, Western blot (site CCCUCUUUCUUGUUAACGGGUAU); Luciferase reporter assay, qRT-PCR, Western blot, rna-seq (site CCCUCUUUCUUGUUAACGGGUAU); PMID 22684006, 34256859
- CCN1 (cellular communication network factor 1): ELISA, Luciferase reporter assay, qRT-PCR, Western blot; PMID 24317814
- CTDSPL (CTD small phosphatase like): Luciferase reporter assay, Northern blot, qRT-PCR, Western blot (site GUUUUUUAAGGUAAAUACGGGUA); PMID 21643017
- FGFR3 (fibroblast growth factor receptor 3): Luciferase reporter assay, qRT-PCR, Western blot; Microarray, qRT-PCR, Western blot; qRT-PCR, Western blot; Luciferase assay, QRTPCR, Western blotting; Luciferase reporter assay (site cucagagacugaaauuacgggua); PMID 19843843, 19396866, 23778488, 23778527, 26604796
- FKBP5 (FKBP prolyl isomerase 5): FACS, Luciferase reporter assay, qRT-PCR, Western blot (site UUGAAUUUCAGUCCUUACGGGUA, UGGCUUCUGUUUAUAGGCGAA); PMID 24030073
- FLT1 (fms related receptor tyrosine kinase 1): Luciferase reporter assay (site gcaugaugggaauagggagacaggguagga, gcaugaugggaauagggagacagaacagga); PMID 22955733
- FOXA1 (forkhead box A1): Luciferase reporter assay, Western blotting; PMID 32201519
- FOXO3 (forkhead box O3): Luciferase reporter assay, Western blotting, qRT-PCR (site AGCACCAAGTCTACGGGTGC); PMID 33520966
- HOXA1 (homeobox A1): Flow, Immunohistochemistry, Luciferase reporter assay, qRT-PCR, Western blot (site AUCCAGAGCAGAGUUUACGGGUC, AUCCAGAGCAGAGUUCGUAAUGC); ChIP-seq, Immunohistochemistry, In situ hybridization, Luciferase reporter assay, Microarray, qRT-PCR, Western blot; Flow, Immunohistochemistry, Luciferase reporter assay, qRT-PCR, Western blot, ChIP-seq, In situ hybridization, Microarray (site AUCCAGAGCAGAGUUUACGGGUC); PMID 24559685, 24586203, 32364673
- HS3ST2 (heparan sulfate-glucosamine 3-sulfotransferase 2): Luciferase reporter assay, Northern blot, qRT-PCR, Western blot (site ACAUAAUUCUGCUGUUACGGGUA); PMID 25703026
- IGF1R (insulin like growth factor 1 receptor): Luciferase reporter assay (site uaaguccaguagauuacgggua, uaaguccaguagauuacaggca); ELISA, GFP reporter assay, Immunoblot, Immunoprecipitaion, Luciferase reporter assay, qRT-PCR, Western blot (site UAAGUCCAGUAGAUUACGGGUA, UAAGUCCAGUAGAUUACAGGCA); FACS, Luciferase reporter assay, qRT-PCR, Western blot; Luciferase reporter assay, ELISA, GFP reporter assay, Immunoblot, Immunoprecipitaion, qRT-PCR, Western blot, Other, FACS, microarray; PMID 21654750, 21643012, 24030073, 32606920, 20484036
- IGF2 (insulin like growth factor 2): Northern blot, qRT-PCR, Western blot, Luciferase reporter assay; PMID 22926517
- MMP13 (matrix metallopeptidase 13): Microarray, qRT-PCR, Western blot; PMID 19396866
- MTMR3 (myotubularin related protein 3): Luciferase reporter assay, Western blotting, qRT-PCR (site UUGGGCAUAGUAUUGGAGAACC); PMID 37240251
- MTOR (mechanistic target of rapamycin kinase): Luciferase reporter assay, qRT-PCR, Western blot (site CAUAACUUUAGAAAUACGGGUUUUGACU, CAUAACUUUAGAAAUAAAAUUUUGACU); qRT-PCR, Western blot; Luciferase reporter assay (site CCAUAACUUUAGAAAUACGGGUU); FACS, Luciferase reporter assay, qRT-PCR, Western blot; Western blot; Luciferase reporter assay, qRT-PCR, Western blot, Other, FACS; PMID 23292834, 23778488, 23270926, 24030073, 26744318, 20484036
- NCOR2 (nuclear receptor corepressor 2): Immunoblot, Immunohistochemistry, Luciferase reporter assay, qRT-PCR; PMID 24244722
- PLK1 (polo like kinase 1): Luciferase reporter assay, qRT-PCR (site UACAUGUUCGGGUGUGGGUU); Luciferase reporter assay, qRT-PCR, Western blot; Luciferase reporter assay, qRT-PCR, Western blot (site UACAUGUUCGGG---UGUGGGUU); Luciferase reporter assay, Western blot (site UACAUGUUCGGG-UGUGGGUU, UCUUCAAGCCGUGUCCCAA); Western blot; PMID 19739117, 22120675, 23151088, 23842624, 22249248
- RAP1B (RAP1B, member of RAS oncogene family): Luciferase reporter assay, qRT-PCR, Western blot (site GUGCUAGUAAAUAAAUACGGGUU); PMID 24626817
- RNF144B (ring finger protein 144B): Immunohistochemistry, Luciferase reporter assay, qRT-PCR, Western blot; PMID 27524417
- SATB1 (SATB homeobox 1): Luciferase reporter assay, Western blotting, Immunohistochemistry (IHC), qRT-PCR; PMID 32724376
- SMAD1 (SMAD family member 1): Luciferase reporter assay, RNA-seq, qRT-PCR, Western blotting; PMID 34256859
- SMAD9 (SMAD family member 9): Luciferase reporter assay, RNA-seq, qRT-PCR, Western blotting; PMID 34256859
- SMARCA5 (SNF2 related chromatin remodeling ATPase 5): Western blot; qRT-PCR, Western blot; PMID 22525276, 23778488
- THAP2 (THAP domain containing 2): qRT-PCR, Western blot; PMID 23778488
- ZBTB7A (zinc finger and BTB domain containing 7A): 5RACE, Immunohistochemistry, Luciferase reporter assay, qRT-PCR, Western blot (site 5'GCACUUUGUAACGGAACGGGUAC3'); PMID 26404754
- ZNF215 (zinc finger protein 215): qRT-PCR, Western blot; PMID 23778488
- ZNRF2 (zinc and ring finger 2): Luciferase reporter assay; PMID 28416774

Weak evidence from CLASH, PMID 23622248 (217):
TEX264, MTCL2, CTDSPL2, SAP30L, RAP2C, ORC5, GNG5, MAPK1IP1L, SF3B3, MTARC1, PATZ1, MRPS33, DAZAP2, RPL26, ACTB, MAP4, ORMDL1, PSMA2, RARS1, CDC73, PSMA5, GNA13, PFN2, RHPN2, NSF,
APEX1, LIN28B, UTP4, MBIP, HSPA14, TERF2IP, CAMKK2, UBE2E3, H2AC18, SEPTIN10, RAD51C, VPS45, HMGB1, GTF2H1, SGTB, GOSR1, DDAH1, WTIP, ABLIM1, RPS8, NDUFA9, C21orf91, H3-3A, CCNG1, DCBLD1,
ALDH9A1, DOLK, PRRC2C, RPS27, HMGN1, UBA2, ATAT1, RAB5C, APBA3, ODC1, FBXL15, DPY19L4, QKI, NDE1, VCP, NDUFA2, MT-CO2, TMED4, SEPSECS, PNRC1, ARPP19, YTHDC1, DEAF1, SERBP1, TM9SF3,
PRDX1, ORC2, ANAPC1, ATP5F1A, FOXN2, SRD5A3, NTAN1, MKLN1, XRCC6, RIOK2, UBB, TAPBP, BCL10, OXA1L, RPL5, CTC1, PRELID3B, RPS15, RB1, COL4A1, SNRNP27, CAPNS1, ANAPC11, ATP1A2, KLHL15,
NOP2, BAZ1B, RPL15, FXN, UBN2, RPL7L1, H4C3, HACD3, EWSR1, CREBBP, KPNA2, PCBP1, XRCC5, RPS15A, USP1, UNC50, NUDCD2, S100A10, UBQLN1, OXCT1, DCAF6, MORF4L2, NDUFC2, H4C15, ATP2A2,
MITD1, WDR4, ATP1B3, DOCK8-AS1, NIP7, FAM221A, INSIG1, CUL5, EEF1A1, NLRP3, ZNF511, IARS1, PTP4A1, CCZ1B, ALG3, RPL36A, RLIM, KDELR2, RPL10, PSMG2, RAB33B, ACSL3, FARSB, JPH1, PANK3,
RPL19, H2AZ2, SAT1, PTPN9, RPL31, SMCHD1, QSER1, MACROH2A1, AGPAT3, ATP5MG, GRB2, EDEM1, SNX4, CUL2, RPL10A, FOXP1, KATNBL1, LIX1L, ACTR1B, GTPBP1, DNMT1, AP3M1, RPL7, PAFAH1B1, BECN1,
RCN2, MED12, YWHAE, MT-CYB, DDX21, COX5A, TSC22D1, KANK1, SMAD7, PCBP2, RPL39L, SET, EIF5AL1, YBX3, ATP6AP1L, SREK1IP1, LDHB, ITM2B, RRM2, PIKFYVE, N4BP2, MAFG, PAPSS1, MAP7D1, SMG1,
RPL7A, EIF5A, SLC17A8, RPL14, RPL21, CUL1, CBX3, RPLP1, MAPK6, CCNYL1, UBXN2B, MTO1, GFOD1, GDE1, TCP1, LRRC41, NFIA

Weak evidence from HITS-CLIP, PMID 28735896 (1):
IFIT3

Weak evidence from Microarray, qRT-PCR, PMID 19396866 (2):
EGR2, ID1

Weak evidence from Microarray, qRT-PCR, PMID 22815788 (2):
GRHL1, PPP1CB

Weak evidence from PAR-CLIP, PMID 21572407 (1):
- CDC50A (cell division cycle 50 P4-ATPase accessory subunit A)

Weak evidence from PAR-CLIP, PMID 22012620 (1):
- SMPDL3B (sphingomyelin phosphodiesterase acid like 3B)

Weak evidence from PAR-CLIP, PMID 23446348 (1):
- KBTBD8 (kelch repeat and BTB domain containing 8)

Weak evidence from PAR-CLIP, PMID 26701625 (1):
TRIB1

Weak evidence from qRT-PCR, PMID 24711889 (1):
- ESR1 (estrogen receptor 1)
